A KEGG organism pathway
Organism: Homo sapiens (human) (Eukaryotes > Animals > Mammals > Primates)

Interactions and regulation:
- L-Noradrenaline activates ADRB1 and ADRB2.
- ADRB1 activates GNAS.
- GNAS activates ADCY1 group (ADCY1, ADCY2, ADCY3, ADCY5, ADCY6, ADCY7, ADCY8, ADCY9, ADCY4).
- ADCY1 group activates RAPGEF3/RAPGEF4.
- RAPGEF3/RAPGEF4 activates MAPK14 group (MAPK14, MAPK11, MAPK13, MAPK12).
- ADRB2 activates GNAS and GNAI1/GNAI2/GNAI3.
- GNAI1/GNAI2/GNAI3 activates MAPK1/MAPK3 and PIK3R6/PIK3R5/PIK3CG.
- PIK3R6/PIK3R5/PIK3CG activates AKT3/AKT1/AKT2.
- L-Adrenaline activates ADRB1 and ADRB2.
- Isoproterenol activates ADRB1 and ADRB2.
- KCNK2 binds POPDC1/POPDC2/POPDC3.
- 3',5'-Cyclic AMP activates PRKACA/PRKACB/PRKACG and POPDC1/POPDC2/POPDC3.
- PRKACA/PRKACB/PRKACG activates ATP1B4 group (ATP1B4, ATP1A1, ATP1A2, ATP1A3, ATP1A4, ATP1B1, ATP1B2, ATP1B3, FXYD2), SLC9A1, KCNE1B/KCNE1/KCNQ1, ATP2B1 group (ATP2B1, ATP2B2, ATP2B3, ATP2B4), SLC8A2/SLC8A1/SLC8A3, SCN1B group (SCN1B, SCN4B, SCN5A, SCN7A), CACNG3 group (CACNG3, CACNG2, CACNG5, CACNG4, CACNA2D3, CACNG8, CACNG7, CACNG6, CACNA1C, CACNA1D, CACNA1F, CACNA1S, CACNA2D1, CACNB1, CACNB2, CACNB3, CACNB4, CACNG1, CACNA2D2, CACNA2D4), RYR2, TNNI3, PLN, PPP1R1A and CREB3 group (CREB3, CREB1, ATF2, ATF6B, CREB3L4, ATF4, CREB3L2, CREB3L3, CREB3L1, CREB5) by phosphorylation.
- TNNI3 binds TPM1 group (TPM1, TPM2, TPM3, TPM4).
- TPM1 group binds ACTC1.
- ACTC1 binds MYH6 group (MYH6, MYH7, MYL2, MYL3, MYL4).
- PLN binds ATP2A1/ATP2A2/ATP2A3.
- PPP1R1A inhibits PPP1CA/PPP1CB/PPP1CC.
- PPP1CA/PPP1CB/PPP1CC activates PLN by dephosphorylation.
- PPP2R3B group (PPP2R3B, PPP2R3C, PPP2CA, PPP2CB, PPP2R1A, PPP2R1B, PPP2R2A, PPP2R2B, PPP2R2C, PPP2R3A, PPP2R5A, PPP2R5B, PPP2R5C, PPP2R5D, PPP2R5E, PPP2R2D) inhibits CACNG3 group and RYR2 by dephosphorylation.
- Calcium cation activates CALML6 group (CALML6, CALML5, CALM1, CALM2, CALM3, CALML3, CALML4) and RYR2.
- CALML6 group activates CAMK2A group (CAMK2A, CAMK2B, CAMK2D, CAMK2G).
- CAMK2A group activates SCN1B group, CACNG3 group and RYR2 by phosphorylation.
- PPP1CA/PPP1CB/PPP1CC inhibits CACNG3 group and RYR2 by dephosphorylation.
- Calcium cation binds TNNC1.
- TNNC1 binds TNNT2 and TNNI3.
- TNNT2 binds TNNI3.
- TNNT2 dissociates from ACTC1.
- PPP2R3B group inhibits PPP1R1A by dephosphorylation.
- CREM inhibits BCL2 and CREB3 group.
- L-Noradrenaline activates ADRA1D/ADRA1B/ADRA1A.
- ADRA1D/ADRA1B/ADRA1A activates GNAQ.
- GNAQ activates PLCB1 group (PLCB1, PLCB2, PLCB3, PLCB4).
- PLCB1 group activates Diacylglycerol and D-myo-Inositol 1,4,5-trisphosphate.
- Diacylglycerol activates PRKCA.
- PRKCA activates PPP1R1A by phosphorylation.
- PRKCA activates MAPK1/MAPK3.
- MAPK1/MAPK3 activates RPS6KA5.
- RPS6KA5 activates CREB3 group by phosphorylation.
- L-Adrenaline activates ADRA1D/ADRA1B/ADRA1A.
- AGT activates AGTR1/AGTR2.
- AGTR1/AGTR2 activates GNAQ.
- PPP2R3B group inhibits TNNI3 by dephosphorylation.
- Calcium cation activates PRKCA.

Genes:
- AKT3 (10000): AKT serine/threonine kinase 3 [K04456; EC 2.7.11.1]
- KCNE1B (102723475): potassium voltage-gated channel subfamily E regulatory subunit 1B [K04894]
- CACNG3 (10368): calcium voltage-gated channel auxiliary subunit gamma 3 [K04868]
- CACNG2 (10369): calcium voltage-gated channel auxiliary subunit gamma 2 [K04867]
- RAPGEF3 (10411): Rap guanine nucleotide exchange factor 3 [K08014]
- CREB3 (10488): cAMP responsive element binding protein 3 [K09048]
- ADCY1 (107): adenylate cyclase 1 [K08041; EC 4.6.1.1]
- ADCY2 (108): adenylate cyclase 2 [K08042; EC 4.6.1.1]
- ADCY3 (109): adenylate cyclase 3 [K08043; EC 4.6.1.1]
- RAPGEF4 (11069): Rap guanine nucleotide exchange factor 4 [K04351]
- ADCY5 (111): adenylate cyclase 5 [K08045; EC 4.6.1.1]
- POPDC1 (11149): popeye domain cAMP effector 1 [K21108]
- ADCY6 (112): adenylate cyclase 6 [K08046; EC 4.6.1.1]
- ADCY7 (113): adenylate cyclase 7 [K08047; EC 4.6.1.1]
- ADCY8 (114): adenylate cyclase 8 [K08048; EC 4.6.1.1]
- ADCY9 (115): adenylate cyclase 9 [K08049; EC 4.6.1.1]
- CREB1 (1385): cAMP responsive element binding protein 1 [K05870]
- ATF2 (1386): activating transcription factor 2 [K04450]
- ATF6B (1388): activating transcription factor 6 beta [K09049]
- CREM (1390): cAMP responsive element modulator [K09052]
- MAPK14 (1432): mitogen-activated protein kinase 14 [K04441; EC 2.7.11.24]
- ADRA1D (146): adrenoceptor alpha 1D [K04137]
- PIK3R6 (146850): phosphoinositide-3-kinase regulatory subunit 6 [K21290]
- ADRA1B (147): adrenoceptor alpha 1B [K04136]
- ADRA1A (148): adrenoceptor alpha 1A [K04135]
- CREB3L4 (148327): cAMP responsive element binding protein 3 like 4 [K09048]
- ADRB1 (153): adrenoceptor beta 1 [K04141]
- ADRB2 (154): adrenoceptor beta 2 [K04142]
- CALML6 (163688): calmodulin like 6 [K02183]
- AGT (183): angiotensinogen [K09821]
- AGTR1 (185): angiotensin II receptor type 1 [K04166]
- AGTR2 (186): angiotensin II receptor type 2 [K04167]
- ADCY4 (196883): adenylate cyclase 4 [K08044; EC 4.6.1.1]
- AKT1 (207): AKT serine/threonine kinase 1 [K04456; EC 2.7.11.1]
- AKT2 (208): AKT serine/threonine kinase 2 [K04456; EC 2.7.11.1]
- PLCB1 (23236): phospholipase C beta 1 [K05858; EC 3.1.4.11]
- ATP1B4 (23439): ATPase Na+/K+ transporting family member beta 4 [K01540]
- PIK3R5 (23533): phosphoinositide-3-kinase regulatory subunit 5 [K21290]
- CACNG5 (27091): calcium voltage-gated channel auxiliary subunit gamma 5 [K04870]
- CACNG4 (27092): calcium voltage-gated channel auxiliary subunit gamma 4 [K04869]
- GNAI1 (2770): G protein subunit alpha i1 [K04630]
- GNAI2 (2771): G protein subunit alpha i2 [K04630]
- GNAI3 (2773): G protein subunit alpha i3 [K04630]
- GNAQ (2776): G protein subunit alpha q [K04634]
- GNAS (2778): GNAS complex locus [K04632]
- PPP2R3B (28227): protein phosphatase 2 regulatory subunit B''beta [K11583]
- KCNE1 (3753): potassium voltage-gated channel subfamily E regulatory subunit 1 [K04894]
- KCNK2 (3776): potassium two pore domain channel subfamily K member 2 [K04913]
- KCNQ1 (3784): potassium voltage-gated channel subfamily Q member 1 [K04926]
- MYH6 (4624): myosin heavy chain 6 [K17751]
- MYH7 (4625): myosin heavy chain 7 [K17751]
- MYL2 (4633): myosin light chain 2 [K10351]
- MYL3 (4634): myosin light chain 3 [K12749]
- MYL4 (4635): myosin light chain 4 [K12750]
- ATF4 (468): activating transcription factor 4 [K04374]
- ATP1A1 (476): ATPase Na+/K+ transporting subunit alpha 1 [K01539; EC 7.2.2.13]
- ATP1A2 (477): ATPase Na+/K+ transporting subunit alpha 2 [K01539; EC 7.2.2.13]
- ATP1A3 (478): ATPase Na+/K+ transporting subunit alpha 3 [K01539; EC 7.2.2.13]
- ATP1A4 (480): ATPase Na+/K+ transporting subunit alpha 4 [K01539; EC 7.2.2.13]
- ATP1B1 (481): ATPase Na+/K+ transporting subunit beta 1 [K01540]
- ATP1B2 (482): ATPase Na+/K+ transporting subunit beta 2 [K01540]
- ATP1B3 (483): ATPase Na+/K+ transporting subunit beta 3 [K01540]
- FXYD2 (486): FXYD domain containing ion transport regulator 2 [K01538]
- ATP2A1 (487): ATPase sarcoplasmic/endoplasmic reticulum Ca2+ transporting 1 [K05853; EC 7.2.2.10]
- ATP2A2 (488): ATPase sarcoplasmic/endoplasmic reticulum Ca2+ transporting 2 [K05853; EC 7.2.2.10]
- ATP2A3 (489): ATPase sarcoplasmic/endoplasmic reticulum Ca2+ transporting 3 [K05853; EC 7.2.2.10]
- ATP2B1 (490): ATPase plasma membrane Ca2+ transporting 1 [K05850; EC 7.2.2.10]
- ATP2B2 (491): ATPase plasma membrane Ca2+ transporting 2 [K05850; EC 7.2.2.10]
- ATP2B3 (492): ATPase plasma membrane Ca2+ transporting 3 [K05850; EC 7.2.2.10]
- ATP2B4 (493): ATPase plasma membrane Ca2+ transporting 4 [K05850; EC 7.2.2.10]
- CALML5 (51806): calmodulin like 5 [K02183]
- PIK3CG (5294): phosphatidylinositol-4,5-bisphosphate 3-kinase catalytic subunit gamma [K21289; EC 2.7.1.153]
- PLCB2 (5330): phospholipase C beta 2 [K05858; EC 3.1.4.11]
- PLCB3 (5331): phospholipase C beta 3 [K05858; EC 3.1.4.11]
- PLCB4 (5332): phospholipase C beta 4 [K05858; EC 3.1.4.11]
- PLN (5350): phospholamban [K05852]
- PPP1CA (5499): protein phosphatase 1 catalytic subunit alpha [K06269; EC 3.1.3.16]
- PPP1CB (5500): protein phosphatase 1 catalytic subunit beta [K06269; EC 3.1.3.16]
- PPP1CC (5501): protein phosphatase 1 catalytic subunit gamma [K06269; EC 3.1.3.16]
- PPP2R3C (55012): protein phosphatase 2 regulatory subunit B''gamma [K11583]
- PPP1R1A (5502): protein phosphatase 1 regulatory inhibitor subunit 1A [K08050]
- PPP2CA (5515): protein phosphatase 2 catalytic subunit alpha [K04382; EC 3.1.3.16]
- PPP2CB (5516): protein phosphatase 2 catalytic subunit beta [K04382; EC 3.1.3.16]
- PPP2R1A (5518): protein phosphatase 2 scaffold subunit Aalpha [K03456]
- PPP2R1B (5519): protein phosphatase 2 scaffold subunit Abeta [K03456]
- PPP2R2A (5520): protein phosphatase 2 regulatory subunit Balpha [K04354]
- PPP2R2B (5521): protein phosphatase 2 regulatory subunit Bbeta [K04354]
- PPP2R2C (5522): protein phosphatase 2 regulatory subunit Bgamma [K04354]
- PPP2R3A (5523): protein phosphatase 2 regulatory subunit B''alpha [K11583]
- PPP2R5A (5525): protein phosphatase 2 regulatory subunit B'alpha [K11584]
- PPP2R5B (5526): protein phosphatase 2 regulatory subunit B'beta [K11584]
- PPP2R5C (5527): protein phosphatase 2 regulatory subunit B'gamma [K11584]
- PPP2R5D (5528): protein phosphatase 2 regulatory subunit B'delta [K11584]
- PPP2R5E (5529): protein phosphatase 2 regulatory subunit B'epsilon [K11584]
- PRKACA (5566): protein kinase cAMP-activated catalytic subunit alpha [K04345; EC 2.7.11.11]
- PRKACB (5567): protein kinase cAMP-activated catalytic subunit beta [K04345; EC 2.7.11.11]
- PRKACG (5568): protein kinase cAMP-activated catalytic subunit gamma [K04345; EC 2.7.11.11]
- PRKCA (5578): protein kinase C alpha [K02677; EC 2.7.11.13]
- CACNA2D3 (55799): calcium voltage-gated channel auxiliary subunit alpha2delta 3 [K04860]
- PPP2R2D (55844): protein phosphatase 2 regulatory subunit Bdelta [K04354]
- MAPK1 (5594): mitogen-activated protein kinase 1 [K04371; EC 2.7.11.24]
- MAPK3 (5595): mitogen-activated protein kinase 3 [K04371; EC 2.7.11.24]
- MAPK11 (5600): mitogen-activated protein kinase 11 [K04441; EC 2.7.11.24]
- MAPK13 (5603): mitogen-activated protein kinase 13 [K04441; EC 2.7.11.24]
- CACNG8 (59283): calcium voltage-gated channel auxiliary subunit gamma 8 [K04873]
- CACNG7 (59284): calcium voltage-gated channel auxiliary subunit gamma 7 [K04872]
- CACNG6 (59285): calcium voltage-gated channel auxiliary subunit gamma 6 [K04871]
- BCL2 (596): BCL2 apoptosis regulator [K02161]
- RYR2 (6262): ryanodine receptor 2 [K04962]
- MAPK12 (6300): mitogen-activated protein kinase 12 [K04441; EC 2.7.11.24]
- SCN1B (6324): sodium voltage-gated channel beta subunit 1 [K04845]
- SCN4B (6330): sodium voltage-gated channel beta subunit 4 [K04848]
- SCN5A (6331): sodium voltage-gated channel alpha subunit 5 [K04838]
- SCN7A (6332): sodium voltage-gated channel alpha subunit 7 [K04839]
- POPDC2 (64091): popeye domain cAMP effector 2 [K26206]
- POPDC3 (64208): popeye domain cAMP effector 3 [K26207]
- CREB3L2 (64764): cAMP responsive element binding protein 3 like 2 [K09048]
- SLC8A2 (6543): solute carrier family 8 member A2 [K05849]
- SLC8A1 (6546): solute carrier family 8 member A1 [K05849]
- SLC8A3 (6547): solute carrier family 8 member A3 [K05849]
- SLC9A1 (6548): solute carrier family 9 member A1 [K05742]
- ACTC1 (70): actin alpha cardiac muscle 1 [K12314]
- TNNC1 (7134): troponin C1, slow skeletal and cardiac type [K05865]
- TNNI3 (7137): troponin I3, cardiac type [K12044]
- TNNT2 (7139): troponin T2, cardiac type [K12045]
- TPM1 (7168): tropomyosin 1 [K10373]
- TPM2 (7169): tropomyosin 2 [K10374]
- TPM3 (7170): tropomyosin 3 [K09290]
- TPM4 (7171): tropomyosin 4 [K10375]
- CACNA1C (775): calcium voltage-gated channel subunit alpha1 C [K04850]
- CACNA1D (776): calcium voltage-gated channel subunit alpha1 D [K04851]
- CACNA1F (778): calcium voltage-gated channel subunit alpha1 F [K04853]
- CACNA1S (779): calcium voltage-gated channel subunit alpha1 S [K04857]
- CACNA2D1 (781): calcium voltage-gated channel auxiliary subunit alpha2delta 1 [K04858]
- CACNB1 (782): calcium voltage-gated channel auxiliary subunit beta 1 [K04862]
- CACNB2 (783): calcium voltage-gated channel auxiliary subunit beta 2 [K04863]
- CACNB3 (784): calcium voltage-gated channel auxiliary subunit beta 3 [K04864]
- CACNB4 (785): calcium voltage-gated channel auxiliary subunit beta 4 [K04865]
- CACNG1 (786): calcium voltage-gated channel auxiliary subunit gamma 1 [K04866]
- CALM1 (801): calmodulin 1 [K02183]
- CALM2 (805): calmodulin 2 [K02183]
- CALM3 (808): calmodulin 3 [K02183]
- CALML3 (810): calmodulin like 3 [K02183]
- CAMK2A (815): calcium/calmodulin dependent protein kinase II alpha [K04515; EC 2.7.11.17]
- CAMK2B (816): calcium/calmodulin dependent protein kinase II beta [K04515; EC 2.7.11.17]
- CAMK2D (817): calcium/calmodulin dependent protein kinase II delta [K04515; EC 2.7.11.17]
- CAMK2G (818): calcium/calmodulin dependent protein kinase II gamma [K04515; EC 2.7.11.17]
- CREB3L3 (84699): cAMP responsive element binding protein 3 like 3 [K09048]
- CREB3L1 (90993): cAMP responsive element binding protein 3 like 1 [K09048]
- CALML4 (91860): calmodulin like 4 [K02183]
- RPS6KA5 (9252): ribosomal protein S6 kinase A5 [K04445; EC 2.7.11.1]
- CACNA2D2 (9254): calcium voltage-gated channel auxiliary subunit alpha2delta 2 [K04859]
- CACNA2D4 (93589): calcium voltage-gated channel auxiliary subunit alpha2delta 4 [K04861]
- CREB5 (9586): cAMP responsive element binding protein 5 [K09047]

Compounds on the reference map, across all species:
Calcium cation; H+; Diacylglycerol; Potassium cation; L-Noradrenaline; 3',5'-Cyclic AMP; L-Adrenaline; D-myo-Inositol 1,4,5-trisphosphate; Sodium cation; Isoproterenol

Name of this pathway: Adrenergic signaling in cardiomyocytes - Homo sapiens (human)
KEGG pathway hsa04261
Class: Organismal Systems > Circulatory system

Cardiac myocytes express at least six subtypes of adrenergic receptor (AR) which include three subtypes of beta-AR (beta-1, beta-2, beta-3) and three subtypes of the alpha-1-AR (alpha-1A, alpha-1B, and alpha-1C). In the human heart the beta-1-AR is the pre- dominate receptor. Acute sympathetic stimulation of cardiac beta-1-ARs induces positive inotropic and chronotropic effects, the most effective mechanism to acutely increase output of the heart, by coupling to Gs, formation of cAMP by adenylyl cyclase (AC), and PKA- dependent phosphorylation of various target proteins (e.g., ryanodine receptor [RyR]; phospholamban [PLB], troponin I [TnI], and the L-type Ca2+ channel [LTCC]). Chronic beta-1-AR stimulation is detrimental and induces cardiomyocyte hypertrophy and apoptosis. beta-2-AR coupled to Gs exerts a proapoptotic action as well as beta-1-AR, while beta-2-AR coupled to Gi exerts an antiapoptotic action.

Network elements:
- EP/NE-ADRB-cAMP signaling pathway (N01345): (EP,NE) -> ADRB2 -> GNAS -> ADCY -> cAMP -> PKA -> PLN
- EP/NE-ADRB-PI3K signaling pathway (N01347): (EP,NE) -> ADRB2 -> GNAI -> PI3K -> PIP3 -> AKT

Drugs:
- Noradrenaline (JP18); Epinephrine (USP/INN); G-Strophanthin (JAN); Ephedrine (USP); Angiotensin II (INN); Ajmaline (JP18); Atenolol (JP18/USP/INN); Carvedilol (JP18/USP/INN); Digitoxin (JAN/USP/INN); Digoxin (JP18/USP); Disopyramide (JP18/USAN/INN); Felodipine (JP18/USP/INN); Isradipine (USP/INN); Losartan potassium (JP18/USP); Lidocaine (JP18/USP/INN); Timolol (USAN); Valsartan (JP18/USP/INN); Nadolol (JP18/USP/INN); Nifedipine (JP18/USP/INN); Nimodipine (USP/INN); Procainamide hydrochloride (JP18/USP); Propranolol hydrochloride (JP18/USP); Phentolamine mesylate (USP); Phenylephrine hydrochloride (JP18/USP); Pindolol (JP18/USP/INN); Candesartan (USAN/INN); Irbesartan (JP18/USP/INN); Acebutolol hydrochloride (JP18/USP); Betaxolol hydrochloride (JP18/USP); Carteolol hydrochloride (JP18/USP); Labetalol hydrochloride (JP18/USP); Metoprolol tartrate (JP18/USP); Penbutolol sulfate (JP18/USP); Timolol maleate (JP18/USP); Doxazosin mesylate (USP); Prazosin hydrochloride (JP18/USP); Amlodipine besylate (USP); Diltiazem hydrochloride (JP18/USP); Nicardipine hydrochloride (JP18/USAN); Nisoldipine (JAN/USAN/INN); Candesartan cilexetil (JP18/USP); Telmisartan (JP18/USP/INN); Nitrendipine (JP18/USAN/INN); Dobutamine hydrochloride (JP18/USP); Bisoprolol fumarate (JP18/USP); Metoprolol succinate (USP); Amiodarone hydrochloride (JP18/USP); Disopyramide phosphate (JAN/USP); Flecainide acetate (JP18/USP); Mexiletine hydrochloride (JP18/USP); Propafenone hydrochloride (JP18/USP); Quinidine gluconate (USP); Quinidine polygalacturonate; Esmolol hydrochloride (JAN/USP); Bretylium tosylate (USP); Epinephrine hydrochloride (JAN); Tolazoline hydrochloride (JAN/USP); Metaraminol bitartrate (JAN/USP); Methoxamine hydrochloride (JAN); Sotalol hydrochloride (JAN/USP); Sparteine (INN); Barnidipine hydrochloride (JAN); Azelnidipine (JP18/INN); Lemildipine (JAN/INN); Monatepil maleate (JAN/USAN); Cilnidipine (JP18/INN); Alprenolol hydrochloride (JP18/USAN); Olmesartan medoxomil (JP18/USP); Deslanoside (JP18/USP/INN); Droxidopa (JP18/USAN/INN); Aprindine hydrochloride (JP18/USAN); Urapidil (JP18/INN); Bevantolol hydrochloride (JAN/USAN); Proscillaridin (JAN/USAN/INN); Ephedrine hydrochloride (JP18/USP); Isoproterenol hydrochloride (USP); Bunitrolol hydrochloride (JAN); Bupranolol hydrochloride (JP18); Cifenline succinate (USAN); Amosulalol hydrochloride (JP18); Esatenolol (JAN/INN); Bucumolol hydrochloride (JP18); Bufetolol hydrochloride (JP18); Manidipine hydrochloride (JP18); Aranidipine (JAN/INN); Etilefrine hydrochloride (JP18); Efonidipine hydrochloride ethanolate (JAN); Nipradilol (JAN/INN); Colforsin daropate hydrochloride (JAN); Celiprolol hydrochloride (JAN/USAN); Isoxsuprine hydrochloride (JP18/USP); Pirmenol hydrochloride hydrate (JAN); Bopindolol malonate (JAN); Tilisolol hydrochloride (JAN); Oxprenolol hydrochloride (JP18/USP); Arotinolol hydrochloride (JP18); Landiolol hydrochloride (JAN/USAN); Lercanidipine hydrochloride (JAN/USAN); Docarpamine (JAN/INN); Dilevalol hydrochloride (JAN/USAN); Nilvadipine (JP18/USAN/INN); Vatanidipine hydrochloride (JAN); Indenolol hydrochloride (JP18); Gallopamil hydrochloride (JAN); Lanatoside C (JAN/INN); Angiotensin II (USAN); Benidipine hydrochloride (JP18); Isoproterenol sulfate (USP); Eprosartan mesylate (USAN); Lidocaine hydrochloride (JAN/USP); Moricizine hydrochloride (USP); Tocainide hydrochloride (USP); dl-Methylephedrine hydrochloride (JP18); Epinephrine bitartrate (USP); l-Isoprenaline hydrochloride (JP18); Sparteine sulfate (JAN/USAN); Quinidine sulfate (USP); Acebutolol (USAN/INN); Bisoprolol (JAN/USAN/INN); Metoprolol (USAN/INN); Primidolol (USAN/INN); Dronedarone (INN); Metildigoxin (JP18); Denopamine (JAN/INN); Actisomide (USAN/INN); Adaprolol maleate (USAN); Alprenoxime hydrochloride (USAN); Amidephrine mesylate (USAN); Amiodarone (USAN/INN); Amlodipine maleate (USAN); Angiotensin amide (USAN); Arbutamine hydrochloride (USAN); Belfosdil (USAN/INN); Bucindolol hydrochloride (USAN); Butopamine (USAN/INN); Cariporide mesylate (USAN); Carvedilol phosphate (USAN); Cetamolol hydrochloride (USAN); Cicloprolol hydrochloride (USAN); Cifenline (USAN); Clentiazem maleate (JAN/USAN); Darodipine (USAN/INN); Dexpropranolol hydrochloride (USAN); Diacetolol hydrochloride (USAN); Diltiazem malate (USAN); Dobutamine (USAN/INN); Dobutamine lactobionate (USAN); Dobutamine tartrate (USAN); Dopexamine (USAN/INN); Dopexamine hydrochloride (USAN); Dronedarone hydrochloride (USP); Encainide hydrochloride (USAN); Ephedrine sulfate (USP); Eprosartan (USAN/INN); Exaprolol hydrochloride (USAN); Flestolol sulfate (USAN); Flordipine (USAN/INN); Forasartan (USAN/INN); Imciromab pentetate (USAN); Indecainide hydrochloride (USAN); Indoramin (USAN/INN); Indoramin hydrochloride (USAN); Lacidipine (USAN/INN); Levdobutamine lactobionate (USAN); Levobetaxolol hydrochloride (USAN); Lorajmine hydrochloride (USAN); Medroxalol (USAN/INN); Medroxalol hydrochloride (USAN); Metoprolol fumarate (USP); Mibefradil dihydrochloride (USAN); Moricizine (USAN); Nebivolol (USAN/INN); Norepinephrine bitartrate (USP); Octodrine (USAN/INN); Olmesartan (USAN/INN); Pamatolol sulfate (USAN); Perhexiline maleate (USAN); Practolol (USAN); Saprisartan potassium (USAN); Tasosartan (USAN/INN); Tazolol hydrochloride (USAN); Tiprenolol hydrochloride (USAN); Tocainide (USAN/INN); Tolamolol (USAN/INN); Transcainide (USAN/INN); Trimazosin hydrochloride (USAN); Xamoterol (USAN); Xamoterol fumarate (USAN); Pirmenol hydrochloride (USAN); Nebivolol hydrochloride (USAN); Epanolol (USAN/INN); Vernakalant hydrochloride (USAN); Acetyldigitoxin (INN); Gitoformate (INN); Alprenolol (INN); Mepindolol (INN); Tertatolol (INN); Cloranolol (INN); Talinolol (INN); Fendiline (INN); Amlodipine (USP/INN); Amosulalol (INN); Arotinolol (INN); Barnidipine (INN); Benidipine (INN); Betaxolol (INN); Bopindolol (INN); Acetyldigoxin; beta-Acetyldigoxin; Bupranolol (INN); Carteolol (INN); Celiprolol (INN); Diltiazem (INN); Doxazosin (INN); Efonidipine (INN); Encainide (INN); Esmolol (INN); Etilefrine (INN); Fendiline hydrochloride; Flecainide (INN); Gallopamil (INN); Azilsartan medoxomil (USAN); Penbutolol (INN); Indenolol (INN); Isoprenaline (INN); Isoxsuprine (INN); Isoxsuprine lactate; Labetalol (INN); Lercanidipine (INN); Lidocaine hydrochloride monohydrate; Losartan (INN); Manidipine (INN); Metaraminol (INN); Methoxamine (BAN); Methylephedrine (BAN); Trimazosin (INN); Mexiletine (INN); Mibefradil (INN); Nicardipine (INN); Norepinephrine hydrochoride; Oxprenolol (INN); Perhexiline (INN); Phentolamine (INN); Phenylephrine (INN); Phenylephrine tartrate; Pirmenol (INN); Prazosin (INN); Procainamide (INN); Propafenone (INN); Propranolol (INN); Quinidine (BAN); Quinidine phenylethylbarbiturate; Sotalol (INN); Tertatolol hydrochloride; Tilisolol (INN); Timolol (INN); Tolazoline (INN); Urapidil hydrochloride; Azilsartan kamedoxomil (USAN); Clevidipine (USAN/INN); Levamlodipine malate (USAN); Phenylephrine bitartrate (USP); Kirenidipine hydrochloride (JAN); Norepinephrine hydrochloride (JAN); Levosemotiadil fumarate (JAN); Beradilol monoethyl maleate (JAN); Metildigoxin (INN); Fimasartan (INN); Angiotensin II acetate (USAN); Eleclazine (USAN/INN); Terazosin hydrochloride anhydrous; Levamlodipine maleate (USAN); Amlodipine benzoate; Aficamten (USAN/INN); Mavacamten (JAN/USAN/INN); Landiolol (USAN/INN); Bliretrigine (JAN/INN); Nelutroctiv (USAN/INN); Zilebesiran sodium (JAN/USAN); Dibutepinephrine (USAN/INN); Dibutepinephrine hydrochloride (USAN); Delocamten (USAN); Buloxibutid sodium (USAN)

Related pathways:
- Calcium signaling pathway; PI3K-Akt signaling pathway; Cardiac muscle contraction

References:
- Grimm M and Brown JH. Beta-adrenergic receptor signaling in the heart: role of CaMKII. J Mol Cell Cardiol 48:322-30 (2010) doi:10.1016/j.yjmcc.2009.10.016
- Yang JH and Saucerman JJ. Computational models reduce complexity and accelerate insight into cardiac signaling networks. Circ Res 108:85-97 (2011) doi:10.1161/CIRCRESAHA.110.223602
- Schaub MC et al. Integration of calcium with the signaling network in cardiac myocytes. J Mol Cell Cardiol 41:183-214 (2006) doi:10.1016/j.yjmcc.2006.04.005
- Taggart P et al. Anger, emotion, and arrhythmias: from brain to heart. Front Physiol 2:67 (2011) doi:10.3389/fphys.2011.00067
- Bers DM. Calcium cycling and signaling in cardiac myocytes. Annu Rev Physiol 70:23-49 (2008) doi:10.1146/annurev.physiol.70.113006.100455
- Soltis AR and Saucerman JJ. Synergy between CaMKII substrates and beta-adrenergic signaling in regulation of cardiac myocyte Ca(2+) handling. Biophys J 99:2038-47 (2010) doi:10.1016/j.bpj.2010.08.016
- Wallukat G. The beta-adrenergic receptors. Herz 27:683-90 (2002) doi:10.1007/s00059-002-2434-z
- Xiao RP. Beta-adrenergic signaling in the heart: dual coupling of the beta2-adrenergic receptor to G(s) and G(i) proteins. Sci STKE 2001:re15 (2001) doi:10.1126/stke.2001.104.re15
- Xiao RP et al. Recent advances in cardiac beta(2)-adrenergic signal transduction. Circ Res 85:1092-100 (1999) doi:10.1161/01.RES.85.11.1092
- Zheng M et al. Emerging concepts and therapeutic implications of beta-adrenergic receptor subtype signaling. Pharmacol Ther 108:257-68 (2005) doi:10.1016/j.pharmthera.2005.04.006
- Kuzumoto M et al. Simulation analysis of intracellular Na+ and Cl- homeostasis during beta 1-adrenergic stimulation of cardiac myocyte. Prog Biophys Mol Biol 96:171-86 (2008) doi:10.1016/j.pbiomolbio.2007.07.005
- Bers DM. Cardiac excitation-contraction coupling. Nature 415:198-205 (2002) doi:10.1038/415198a
- Ho D et al. Modulation of beta-adrenergic receptor signaling in heart failure and longevity: targeting adenylyl cyclase type 5. Heart Fail Rev 15:495-512 (2010) doi:10.1007/s10741-010-9183-5
- Saucerman JJ and McCulloch AD. Mechanistic systems models of cell signaling networks: a case study of myocyte adrenergic regulation. Prog Biophys Mol Biol 85:261-78 (2004) doi:10.1016/j.pbiomolbio.2004.01.005
- Yano M et al. Altered intracellular Ca2+ handling in heart failure. J Clin Invest 115:556-64 (2005) doi:10.1172/JCI24159
- Wehrens XH and Marks AR. Novel therapeutic approaches for heart failure by normalizing calcium cycling. Nat Rev Drug Discov 3:565-73 (2004) doi:10.1038/nrd1440
- Triposkiadis F et al. The sympathetic nervous system in heart failure physiology, pathophysiology, and clinical implications. J Am Coll Cardiol 54:1747-62 (2009) doi:10.1016/j.jacc.2009.05.015
- Barry SP et al. Molecular regulation of cardiac hypertrophy. Int J Biochem Cell Biol 40:2023-39 (2008) doi:10.1016/j.biocel.2008.02.020
